CHMP1A (chromatin modifying protein 1A)
Signalling relations curated in SPIKE. Organism: Homo sapiens.

- Interacts with: USP54 [PMID 19302785]; SIX3 [PMID 12204251]; STAMBP (IP) [PMID 17711858]; LNPK (Y2H) [PMID 17145710, 17353931]; USP8 [PMID 17711858, 19302785]